MNXR175160: xenobiotic-transporting ATPase

Reaction: methicillin [side 1] + H(+) [side 2] + ADP [side 2] + phosphate [side 2] = methicillin [side 2] + ATP [side 2] + H2O [side 2]
Mass and charge balanced. Transport between compartments.
Compounds:
- methicillin (MNXM157859; chebi:6827), C17H20N2O6S, charge 0, SMILES COC1=CC=CC(OC)=C1C(=O)N[C@@H]1C(=O)N2[C@@H]1SC(C)(C)[C@@H]2C(=O)O
- H(+) (MNXM1; mnx:PROTON), H, charge 1, SMILES [H+]
- ADP (MNXM40333; chebi:456216), C10H12N5O10P2, charge -3, SMILES NC1=NC=NC2=C1N=CN2[C@@H]1O[C@H](COP(=O)([O-])OP(=O)([O-])[O-])[C@@H](O)[C@H]1O
- phosphate (MNXM9; chebi:43474), HO4P, charge -2, SMILES [H]OP(=O)([O-])[O-]
- ATP (MNXM3; chebi:30616), C10H12N5O13P3, charge -4, SMILES NC1=NC=NC2=C1N=CN2[C@@H]1O[C@H](COP(=O)([O-])OP(=O)([O-])OP(=O)([O-])[O-])[C@@H](O)[C@H]1O
- H2O (WATER; mnx:WATER), H2O, charge 0, SMILES [H]O[H]
EC numbers: 3.6.3.44 (Transferred entry: 7.6.2.2)

The same reaction in each source database:
- ModelSEED rxn18858 (xenobiotic-transporting ATPase; 3.6.3.44-RXN.ce.metaexp.CPD-9220_CPD-9220; ATP phosphohydrolase (steroid-exporting); ATP phosphohydrolase (xenobiotic-exporting); MDR protein; P-glycoprotein; PDR protein; multidrug-resistance protein; pleiotropic-drug-resistance protein; steroid-transporting ATPase): H2O [inside] + ATP [inside] + Methicillin [inside] = ADP [inside] + Phosphate [inside] + H+ [inside] + Methicillin [outside]
